Organism: Corynebacterium efficiens YS-314
Source: RegPrecise 3
Regulator type: RNA regulatory element
Size: 2 genes in 2 operons
Method: comparative genomics reconstruction; positions are relative to the first gene's start codon

Regulated operons:
Operon rpfA
  Element: CAAACCACACACGCT... at -174 (score 69.3)
  rpfA (CE0894): Resuscitation-promoting factor RpfA
Operon COG0791
  Element: ACAATAGAAAATGTC... at -217 (score 62.3)
  COG0791 (CE2081): Cell wall-associated hydrolase, COG0791

Regulon: ydaO-yuaA regulon
Biological process: Cell wall metabolism
Regulator family: RF00379
Regulog: ydaO-yuaA - Corynebacteriaceae
